Organism: Anoxybacillus flavithermus WK1
Source: RegPrecise 3
Regulator type: RNA regulatory element
Size: 2 genes in 1 operons
Method: comparative genomics reconstruction; positions are relative to the first gene's start codon

Regulated operons:
Operon pheS-pheT
  Element: AAAAAACGATGATCG... at -279 (score 122.6)
  pheS (Aflv_0542): Phenylalanyl-tRNA synthetase alpha chain (EC 6.1.1.20)
  pheT (Aflv_0543): Phenylalanyl-tRNA synthetase beta chain (EC 6.1.1.20)

Regulon: T-box(Phe) regulon
Biological process: Amino acid metabolism
Effector: Phe-tRNA
Regulator family: RF00230
Regulog: T-box(Phe) - Bacillales
